Reaction: UDP (MNXM1102128) = UDP-alpha-D-xylose (MNXM1363954)
Not balanced or not checked.

The same reaction in each source database:
- ModelSEED: UDP-xylose = UDP

Names: UDP-D-xylose:1,4-beta-D-xylan 4-beta-D-xylosyltransferase; 1,4-beta-D-xylan synthase; 1,4-beta-xylan synthase; R03928; UDP-D-xylose:(1->4)-beta-D-xylan 4-beta-D-xylosyltransferase; uridine diphosphoxylose-1,4-beta-xylan xylosyltransferase; xylan synthase; xylan synthetase; RXN-9104.g; RXN-9104.e
EC numbers: 2.4.2.24 (1,4-beta-D-xylan synthase)
Source identifiers: ModelSEED rxn06535, ModelSEED rxn25375, ModelSEED rxn38471
MetaNetX MNXR135281
